MNXR110042: 3-galactosyl-N-acetylglucosaminide 4-alpha-L-fucosyltransferase

Reaction: GDP (MNXM1103287) + IV2Fuc,III4Fuc-Lc4Cer (MNXM735726) = IV2Fuc-Lc4Cer (MNXM730679) + GDP-L-fucose (MNXM731357)
Not balanced or not checked.
Compounds:
- GDP (MNXM1103287; keggG:G10620)
- IV2Fuc,III4Fuc-Lc4Cer (MNXM735726; keggG:G00045)
- IV2Fuc-Lc4Cer (MNXM730679; keggG:G00044)
- GDP-L-fucose (MNXM731357; keggG:G10615)
EC numbers: 2.4.1.65 (3-galactosyl-N-acetylglucosaminide 4-alpha-L-fucosyltransferase)

The same reaction in each source database:
- KEGG R06163: GDP-L-fucose + IV2Fuc-Lc4Cer <=> GDP + IV2Fuc,III4Fuc-Lc4Cer
